A KEGG ortholog group

Functional classification:
KEGG Orthology (KO) > Brite Hierarchies > Protein families: genetic information processing > Ribosome biogenesis
Ribosome biogenesis > Eukaryotic type > 90S particles > Other 90S particles

Name of this ortholog: protein CMS1
KEGG ortholog K14784
Symbol: CMS1

Genes in model organisms:
Homo sapiens (human): CMSS1
Mus musculus (house mouse): Cmss1
Saccharomyces cerevisiae (budding yeast): CMS1
Rattus norvegicus (rat): Cmss1
Danio rerio (zebrafish): cmss1
Schizosaccharomyces pombe (fission yeast): cms1

References:
Wang JW and Wu JR. Overexpression of a novel gene, Cms1, can rescue the growth arrest of a Saccharomyces cerevisiae mcm10 suppressor. Cell Res 11:285-91 (2001) PMID:11787774
